Automatic matches of the figure's words to Homo sapiens gene names (unchecked): MTOR, RICTOR, FBXW7, TSC2, RHEB, TRAF6, PDK1, PDK2

Caption: Ubiquitination on mTOR signal affects the cross-talk between RAS-RAF-MEK and PI3K-AKT-mTOR pathways. TSC2 and mTORC1 as the downstream sensor receive many inputs from both RAS-RAF-ERK and PI3K-AKT signaling to activate S6K and 4E-BP1 for mRNA translation and protein synthesis, as well for inhibition of autophagy. Meanwhile, activated mTORC1 can enhance the RAF-ERK signaling through feedback inhibition of PI3K but not of AKT or mTORC2. In this pathway, Fbxw7 is responsible for recognizing mTOR and executing the ubiquitination (K48-Ub chains) for further proteasome degradation to reduce the activity of mTORC1 and mTORC2. Upon the stimulation of amino acid, K63-linked ubiquitin chains on mTOR are essential for activation of mTORC1, which is triggered by TRAF6 with the assistance of p62 and adaptor protein Raptor. However, Raptor, an essential component of mTORC1, can be poly-ubiquitinated and deubiquitinated by the DDB1-Cul4 complex and UCH-L1, respectively, thereby impairing the activity of mTORC1 and downstream signaling
Paper: The ubiquitin system: orchestrating cellular signals in non-small-cell lung cancer. Qiang Fan, et al. Cell Mol Biol Lett. 2020;25:1. PMC6966813, F3
Pathway figure: Ubiquitination on mTOR signal affects the cross-talk between RAS-RAF-MEK and PI3K-AKT-mTOR pathways
